# LTB4R2
Type: protein
Organism: Homo sapiens
Identifier: Q9NPC1
Protein name: Leukotriene B4 receptor 2

Targets:
1. LTB4R2 up-regulates the activity of GNAI1 by binding. PMID 31160049, PMID 35302493
2. LTB4R2 up-regulates the activity of GNAI2 by binding. PMID 35302493
3. LTB4R2 up-regulates the activity of GNAI3 by binding. PMID 31160049
4. LTB4R2 up-regulates the activity of GNAO1 by binding. PMID 35302493
5. LTB4R2 up-regulates the activity of GNAZ by binding. PMID 35302493